MNXR101152: Lysophosphatidylethanolamine hydrolase (16:1(9Z))

Reaction: (9Z)-hexadecenoate (MNXM1107900) + glycerophosphatidylethanolamine (MNXM1364224) + H(+) (MNXM1) = a 1-acyl-sn-glycero-3-phosphoethanolamine (n-C16:1) (MNXM6601) + H2O (WATER)
Mass and charge balanced.

The same reaction in each source database:
- BiGG LPEH1619Z_sn1_c (Lysophosphatidylethanolamine hydrolase (16:1(9Z))): Sn-Glycero-3-phosphoethanolamine + H+ + Hexadecenoate (n-C16:1) = H2O H2O + 1-Acyl-sn-glycero-3-phosphoethanolamine (n-C16:1)
- BiGG LPLIPAL1E161pp (Lysophospholipase L1 (2-acylglycerophosphoethanolamine, n-C16:1) (periplasm)): Sn-Glycero-3-phosphoethanolamine + H+ + Hexadecenoate (n-C16:1) = 1-Acyl-sn-glycero-3-phosphoethanolamine (n-C16:1) + H2O H2O
